Compound: delta-Guaiene
KEGG compound C20174
Also called: alpha-Bulnesene

Properties
Formula: C15H24
Exact mass: 204.1878
Mol weight: 204.3511

Reactions
trans,trans-Farnesyl diphosphate <=> delta-Guaiene + Diphosphate (R09893, EC 4.2.3.93)

Classification
Phytochemical compounds > Terpenoids > Sesquiterpenoids (C15) > Eudesmanes

Cross-references
CAS: 3691-11-0
PubChem: 163311917
KNApSAcK: C00020379
